Pathway figure: Histiocytic Neoplasms in the Era of Personalized Genomic Medicine
Paper: Histiocytic Neoplasms in the Era of Personalized Genomic Medicine. Benjamin H. Durham, et al. Curr Opin Hematol. ;23(4):416-425. PMC5112586, Figure 1
Text mining of the figure suggests these Homo sapiens genes: ALK, NTRK1, SOS1, GRB2, IRS1, ARAF, BRAF, MAP3K1

Caption: Diagram of activation of the RAS proteins (HRAS, KRAS, NRAS), the MEK-ERK signaling cascade, and the PI3K-AKT signaling pathways with annotation of the signaling proteins affected by mutations in histiocytic neoplasms is shown. Key highlights of cross talk involving members of the JNK MAP Kinase signaling cascade and the PI3K-AKT signaling pathway with the MEK-ERK signaling cascade are also shown.
